LGALS3BP (lectin, galactoside-binding, soluble, 3 binding protein)
Signalling relations curated in SPIKE. Organism: Homo sapiens.

- Interacts with: PHB2 (Y2H) [PMID 17145710, 17353931]; MAP3K1 (Y2H) [PMID 14743216, 17145710]; IKBKE (Y2H) [PMID 14743216, 17145710]; TRADD (Y2H) [PMID 14743216, 17145710]; TBK1 (Y2H) [PMID 14743216, 17145710]; TAB2 (Y2H) [PMID 14743216, 17145710]; VCL (IP) [PMID 16189514]; MAP3K8 (Y2H) [PMID 17145710]; RELA (Y2H) [PMID 14743216, 17145710]; CD14 (IP) [PMID 16189514]; PSMB9 (Y2H) [PMID 17446270]; LGALS1 (IP) [PMID 16189514]; NFKB2 (Y2H) [PMID 14743216, 17145710]; LGALS3 (IP) [PMID 16189514]; H2AX (IP) [PMID 20000738]; ITGB1 (IP) [PMID 16189514]